iCBG21FR (BioModels MODEL2102050001): G cgb00620
Organism: Corynebacterium glutamicum ATCC 13032
55 reactions and 43 genes.

1. 3-oxoadipyl-CoA thiolase, EC 2.3.1.174, 2.3.1.16
   3-Oxoadipyl-CoA + CoA -> Succinyl-CoA + Acetyl-CoA  (cytosol)
   Genes: lcl_NC_006958_1_prot_WP_003859251_1_2275

2. Acetyl-CoA C-acetyltransferase, EC 2.3.1.9
   2 Acetyl-CoA <-> CoA + Acetoacetyl-CoA  (cytosol)
   Genes: lcl_NC_006958_1_prot_WP_003859251_1_2275

3. Acetyl-CoA C-acyltransferase (butanoyl-CoA) (r), EC 2.3.1.16, 2.3.1.9
   Butanoyl-CoA + Acetyl-CoA <-> CoA + 3-Oxohexanoyl-CoA  (cytosol)
   Genes: lcl_NC_006958_1_prot_WP_003859251_1_2275

4. 2-isopropylmalate synthase, EC 2.3.3.13
   Acetyl-CoA + 3-Methyl-2-oxobutanoate + H2O -> CoA + 3-Carboxy-3-hydroxy-4-methylpentanoate + H+  (cytosol)
   Genes: lcl_NC_006958_1_prot_WP_015439406_1_248

5. Malate synthase, EC 2.3.3.9
   Acetyl-CoA + Glyoxylate + H2O -> H+ + L-Malate + CoA  (cytosol)
   Genes: lcl_NC_006958_1_prot_WP_011015044_1_2212

6. (S)-Malate:(acceptor) oxidoreductase, EC 1.1.5.4
   L-Malate + FAD -> Oxaloacetate + FADH2  (cytosol)
   Genes: lcl_NC_006958_1_prot_WP_011014814_1_1899

7. Malate dehydrogenase, EC 1.1.1.299, 1.1.1.37
   L-Malate + NAD+ <-> NADH + Oxaloacetate + H+  (cytosol)
   Genes: lcl_NC_006958_1_prot_WP_011013798_1_638 or lcl_NC_006958_1_prot_WP_011015079_1_2263

8. Phosphoenolpyruvate carboxykinase (GTP), EC 4.1.1.32
   GTP + Oxaloacetate -> GDP + Phosphoenolpyruvate + CO2  (cytosol)
   Genes: lcl_NC_006958_1_prot_WP_011015446_1_2735

9. Phosphoenolpyruvate carboxylase, EC 4.1.1.31
   H2O + CO2 + Phosphoenolpyruvate -> Oxaloacetate + H+ + Phosphate  (cytosol)
   Genes: lcl_NC_006958_1_prot_WP_011014465_1_1540

10. Phosphoenolpyruvate carboxykinase, EC 4.1.1.49
   ATP + Oxaloacetate -> Phosphoenolpyruvate + CO2 + ADP  (cytosol)
   Genes: lcl_NC_006958_1_prot_WP_011015446_1_2735

11. Pyruvate kinase, EC 2.7.1.40
   Phosphoenolpyruvate + ADP + H+ -> ATP + Pyruvate  (cytosol)
   Genes: lcl_NC_006958_1_prot_WP_011014873_1_1981 or lcl_NC_006958_1_prot_WP_011015482_1_2779

12. D-lactate dehydrogenase, EC 1.1.1.28
   NAD+ + D-Lactate <-> NADH + Pyruvate + H+  (cytosol)
   Genes: lcl_NC_006958_1_prot_WP_011013960_1_876

13. L-lactate dehydrogenase, EC 1.1.1.27
   NADH + Pyruvate + H+ -> L-Lactate + NAD+  (cytosol)
   Genes: lcl_NC_006958_1_prot_WP_011015483_1_2780

14. L-Lactate dehydrogenase (menaquinone), EC 1.1.2.3
   Menaquinone 8 + L-Lactate -> Pyruvate + Menaquinol 8  (cytosol)
   Genes: lcl_NC_006958_1_prot_WP_011015490_1_2787

15. Pyruvate carboxylase, EC 6.4.1.1
   Pyruvate + ATP + Bicarbonate -> Phosphate + Oxaloacetate + H+ + ADP  (cytosol)
   Genes: lcl_NC_006958_1_prot_WP_011013816_1_666 or lcl_NC_006958_1_prot_WP_011014744_1_1804

16. Pyruvate dehydrogenase, EC 1.2.1.51, 1.8.1.4, 1.2.4.1, 1.2.1.-, 2.3.1.12
   Pyruvate + NAD+ + CoA -> NADH + Acetyl-CoA + CO2  (cytosol)
   Genes: lcl_NC_006958_1_prot_WP_042383473_1_2879 or (lcl_NC_006958_1_prot_WP_011014958_1_2098 and lcl_NC_006958_1_prot_WP_011014985_1_2132) or (lcl_NC_006958_1_prot_WP_011013602_1_357 and lcl_NC_006958_1_prot_WP_011014958_1_2098 and lcl_NC_006958_1_prot_WP_011014985_1_2132)

17. Phosphotransacetylase, EC 2.3.1.8
   Acetyl-CoA + Phosphate <-> CoA + Acetyl phosphate  (cytosol)
   Genes: lcl_NC_006958_1_prot_WP_011015350_1_2628

18. Acetate kinase, EC 2.7.2.15, 2.7.2.1
   ATP + Acetate <-> ADP + Acetyl phosphate  (cytosol)
   Genes: lcl_NC_006958_1_prot_WP_003853648_1_2634 or lcl_NC_006958_1_prot_WP_003862874_1_2627

19. Succinyl-CoA:acetate CoA transferase, EC 2.8.3.18
   Acetate + Succinyl-CoA <-> Acetyl-CoA + Succinate  (cytosol)
   Genes: lcl_NC_006958_1_prot_WP_011015219_1_2448

20. Propanoyl-CoA: succinate CoA-transferase, EC 2.8.3.1
   Propanoyl-CoA + Succinate -> Propionate (n-C3:0) + Succinyl-CoA  (cytosol)
   Genes: lcl_NC_006958_1_prot_WP_011015219_1_2448

21. Pyruvate dehydrogenase (lipoamide), EC 1.2.4.1
   Pyruvate + Lipoamide + H+ -> CO2 + S-Acetyldihydrolipoamide  (cytosol)
   Genes: lcl_NC_006958_1_prot_WP_011013602_1_357

22. Pyruvate oxidase
   Pyruvate + H2O + Menaquinone 8 -> Acetate + CO2 + Menaquinol 8  (cytosol)
   Genes: lcl_NC_006958_1_prot_WP_011015247_1_2489

23. Fumarase, EC 4.2.1.2
   H2O + Fumarate <-> L-Malate  (cytosol)
   Genes: lcl_NC_006958_1_prot_WP_003856814_1_978

24. Malate dehydrogenase (menaquinone 8 as acceptor)
   Menaquinone 8 + L-Malate -> Menaquinol 8 + Oxaloacetate  (cytosol)
   Genes: lcl_NC_006958_1_prot_WP_011014814_1_1899

25. 4-Aminobutyraldehyde:NAD+ oxidoreductase, EC 1.2.1.3, 1.2.1.-
   4-Aminobutanal + H2O + NADP+ -> 2 H+ + 4-Aminobutanoate + NADPH  (cytosol)
   Genes: lcl_NC_006958_1_prot_WP_011015386_1_2669

26. Aminobutyraldehyde dehydrogenase, EC 1.2.1.3, 1.2.1.-, 1.2.1.19
   4-Aminobutanal + H2O + NAD+ -> 4-Aminobutanoate + NADH + 2 H+  (cytosol)
   Genes: lcl_NC_006958_1_prot_WP_011013661_1_441 or lcl_NC_006958_1_prot_WP_011013720_1_527 or lcl_NC_006958_1_prot_WP_011015295_1_2545

27. Aldehyde dehydrogenase  formaldehyde  NAD, EC 1.2.1.46
   NAD+ + H2O + Formaldehyde -> NADH + 2 H+ + Formate  (cytosol)
   Genes: lcl_NC_006958_1_prot_WP_003863269_1_315 or lcl_NC_006958_1_prot_WP_011013571_1_326 or lcl_NC_006958_1_prot_WP_011013720_1_527 or lcl_NC_006958_1_prot_WP_011015295_1_2545

28. Aldehyde dehydrogenase (acetaldehyde, NAD), EC 1.2.1.5, 1.2.1.3
   NAD+ + H2O + Acetaldehyde -> NADH + Acetate + 2 H+  (cytosol)
   Genes: lcl_NC_006958_1_prot_WP_011013720_1_527 or lcl_NC_006958_1_prot_WP_011015295_1_2545 or lcl_NC_006958_1_prot_WP_011015386_1_2669 or lcl_NC_006958_1_prot_WP_011265946_1_2345

29. Aldehyde dehydrogenase (acetaldehyde, NADP), EC 1.2.1.5, 1.2.1.4, 1.2.1.-
   H2O + Acetaldehyde + NADP+ -> Acetate + NADPH + 2 H+  (cytosol)
   Genes: lcl_NC_006958_1_prot_WP_011013720_1_527 or lcl_NC_006958_1_prot_WP_011015386_1_2669

30. Aldehyde dehydrogenase  propanal  NAD
   H2O + NAD+ + Propanal -> NADH + Propionate (n-C3:0) + 2 H+  (cytosol)
   Genes: lcl_NC_006958_1_prot_WP_011013720_1_527 or lcl_NC_006958_1_prot_WP_011015295_1_2545

31. Aminoacetaldehyde oxidation
   NAD+ + H2O + Aminoacetaldehyde -> NADH + 2 H+ + Glycine  (cytosol)
   Genes: lcl_NC_006958_1_prot_WP_011015386_1_2669

32. Aldehyde dehydrogenase  aminoacetaldehyde  NAD
   Aminoacetaldehyde + NAD+ + H2O -> NADH + H+ + Glycine  (cytosol)
   Genes: lcl_NC_006958_1_prot_WP_011013720_1_527 or lcl_NC_006958_1_prot_WP_011015295_1_2545

33. Aldehyde dehydrogenase (propanal, NADP)
   H2O + NADP+ + Propanal -> NADPH + Propionate (n-C3:0) + 2 H+  (cytosol)
   Genes: lcl_NC_006958_1_prot_WP_011015386_1_2669

34. Aldehyde dehydrogenase (butanal, NAD)
   H2O + NAD+ + Butanal -> NADH + 2 H+ + Butyrate (n-C4:0)  (cytosol)
   Genes: lcl_NC_006958_1_prot_WP_011013720_1_527 or lcl_NC_006958_1_prot_WP_011015295_1_2545

35. Aldehyde dehydrogenase  hexanal  NAD, EC 1.2.1.5, 1.2.1.36, 1.2.1.3, 1.2.1.48
   NAD+ + H2O + Hexanal -> NADH + 2 H+ + Hexanoate (n-C6:0)  (cytosol)
   Genes: lcl_NC_006958_1_prot_WP_011013720_1_527 or lcl_NC_006958_1_prot_WP_011015295_1_2545

36. Acylphosphatase (C12:0)
   Dodecanoly-phosphate (n-C12:0) + H2O -> Phosphate + Dodecanoate (n-C12:0) + 2 H+  (cytosol)
   Genes: lcl_NC_006958_1_prot_WP_003856367_1_1960

37. Acylphosphatase (C14:0)
   H2O + Tetradecanoyl-phosphate (n-C14:0) -> 2 H+ + Tetradecanoate (n-C14:0) + Phosphate  (cytosol)
   Genes: lcl_NC_006958_1_prot_WP_003856367_1_1960

38. Acylphosphatase (C14:1)
   H2O + Tetradecanoyl-phosphate (n-C14:1) -> 2 H+ + Tetradecenoate (n-C14:1) + Phosphate  (cytosol)
   Genes: lcl_NC_006958_1_prot_WP_003856367_1_1960

39. Acylphosphatase (C16:0)
   H2O + Hexadecanoyl-phosphate (n-C16:0) -> Hexadecanoate (n-C16:0) + 2 H+ + Phosphate  (cytosol)
   Genes: lcl_NC_006958_1_prot_WP_003856367_1_1960

40. Acylphosphatase (C16:1)
   Hexadecanoyl-phosphate (n-C16:1) + H2O -> Hexadecenoate (n-C16:1) + 2 H+ + Phosphate  (cytosol)
   Genes: lcl_NC_006958_1_prot_WP_003856367_1_1960

41. Acylphosphatase (C18:0)
   H2O + Octadecanoyl-phosphate (n-C18:0) -> Octadecanoate (n-C18:0) + 2 H+ + Phosphate  (cytosol)
   Genes: lcl_NC_006958_1_prot_WP_003856367_1_1960

42. Acylphosphatase (C18:1)
   Octadecanoyl-phosphate (n-C18:1) + H2O -> Octadecenoate (n-C18:1) + 2 H+ + Phosphate  (cytosol)
   Genes: lcl_NC_006958_1_prot_WP_003856367_1_1960

43. Betaine-aldehyde dehydrogenase, EC 1.2.1.8
   NAD+ + H2O + Betaine aldehyde -> NADH + 2 H+ + Glycine betaine  (cytosol)
   Genes: lcl_NC_006958_1_prot_WP_011013720_1_527

44. Betaine-aldehyde dehydrogenase, EC 1.2.1.8
   H2O + Betaine aldehyde + NADP+ -> 2 H+ + NADPH + Glycine betaine  (cytosol)
   Genes: lcl_NC_006958_1_prot_WP_011013720_1_527

45. Glycolaldehyde dehydrogenase, EC 1.2.1.21
   Glycolaldehyde + H2O + NAD+ -> NADH + 2 H+ + Glycolate  (cytosol)
   Genes: lcl_NC_006958_1_prot_WP_011013720_1_527 or lcl_NC_006958_1_prot_WP_011015295_1_2545

46. Glyoxylate oxidase
   Glyoxylate + H2O + NAD+ -> NADH + 2 H+ + Oxalate  (cytosol)
   Genes: lcl_NC_006958_1_prot_WP_011013720_1_527 or lcl_NC_006958_1_prot_WP_011015295_1_2545 or lcl_NC_006958_1_prot_WP_011015386_1_2669

47. D-Glyceraldehyde dehydrogenase, EC 1.2.1.3
   D-Glyceraldehyde + NAD+ + H2O -> (R)-Glycerate + NADH + 2 H+  (cytosol)
   Genes: lcl_NC_006958_1_prot_WP_011013720_1_527 or lcl_NC_006958_1_prot_WP_011015295_1_2545 or lcl_NC_006958_1_prot_WP_011015386_1_2669

48. Hydroxyacylglutathione hydrolase, EC 3.1.2.6
   (R)-S-Lactoylglutathione + H2O -> H+ + D-Lactate + Reduced glutathione  (cytosol)
   Genes: lcl_NC_006958_1_prot_WP_011013350_1_53 or lcl_NC_006958_1_prot_WP_011013561_1_316 or lcl_NC_006958_1_prot_WP_011014510_1_1602 or lcl_NC_006958_1_prot_WP_020948499_1_287

49. D-lactate dehydrogenase
   D-Lactate + Menaquinone 8 -> Pyruvate + Menaquinol 8  (cytosol)
   Genes: lcl_NC_006958_1_prot_WP_011013960_1_876

50. Lactaldehyde dehydrogenase, EC 1.2.1.22
   L-Lactaldehyde + NAD+ + H2O -> NADH + 2 H+ + L-Lactate  (cytosol)
   Genes: lcl_NC_006958_1_prot_WP_011013720_1_527 or lcl_NC_006958_1_prot_WP_011015295_1_2545 or lcl_NC_006958_1_prot_WP_011015386_1_2669

51. Pyruvate dehydrogenase (dihydrolipoamide dehydrogenase) reversible, EC 1.8.1.4, 1.8.1.-
   NAD+ + Dihydrolipoamide -> NADH + Lipoamide + H+  (cytosol)
   Genes: lcl_NC_006958_1_prot_WP_011013602_1_357 or lcl_NC_006958_1_prot_WP_011013815_1_665

52. Phenylphosphate synthase, EC 2.7.9.-
   ATP + Phenol + H2O -> AMP + Phosphate + Phenylphosphate + 2 H+  (cytosol)
   Genes: lcl_NC_006958_1_prot_WP_011013724_1_532 and lcl_NC_006958_1_prot_WP_011013725_1_533

53. Propionyl-CoA carboxylase, EC 6.4.1.3
   Propanoyl-CoA + ATP + Bicarbonate -> H+ + ADP + (S)-Methylmalonyl-CoA + Phosphate  (cytosol)
   Genes: lcl_NC_006958_1_prot_WP_011013826_1_677

54. Phosphate acetyltransferase, EC 2.3.1.8, 2.3.1.222
   Propanoyl-CoA + Phosphate -> Propanoyl phosphate + CoA  (cytosol)
   Genes: lcl_NC_006958_1_prot_WP_011015350_1_2628

55. Succinate-semialdehyde dehydrogenase (NADP), EC 1.2.1.79, 1.2.1.16
   H2O + NADP+ + Succinic semialdehyde -> Succinate + 2 H+ + NADPH  (cytosol)
   Genes: lcl_NC_006958_1_prot_WP_011013348_1_51 or lcl_NC_006958_1_prot_WP_011013720_1_527 or lcl_NC_006958_1_prot_WP_011015326_1_2588